IHO1 (Homo sapiens): relations recorded in Comparative Toxicogenomics Database

IHO1 is affected by 4,4'-sulfonyldiphenol [PMID 27685785]; benzo[a]pyrene [PMID 27901495]; bisphenol A [PMID 31601247]; cadmium atom [PMID 35301059]; fulvestrant [PMID 31601247]; silicon dioxide [PMID 23806026, 25895662]; testosterone [PMID 33359661]; valproic acid [PMID 29154799].